Organism: Homo sapiens

Subunits:
Chromatin modification-related protein MEAF6 (MEAF6, UniProt Q9HAF1). Component of the NuA4 histone acetyltransferase complex which is involved in transcriptional activation of select genes principally by acetylation of nucleosomal histone H4 and H2A. This modification may both alter nucleosome - DNA interactions and promote interaction of the modified histones with other proteins which positively regulate transcription. Component of the HBO1 complex which has a histone H4-specific acetyltransferase activity, a reduced activity toward histone H3 and is responsible for the bulk of histone H4 acetylation in vivo. Component of the MOZ/MORF complex which has a histone H3 acetyltransferase activity.
Inhibitor of growth protein 4 (ING4, UniProt Q9UNL4). Component of the HBO1 complex which has a histone H4-specific acetyltransferase activity, a reduced activity toward histone H3 and is responsible for the bulk of histone H4 acetylation in vivo. Through chromatin acetylation it may function in DNA replication. May inhibit tumor progression by modulating the transcriptional output of signaling pathways which regulate cell proliferation. Can suppress brain tumor angiogenesis through transcriptional repression of RELA/NFKB3 target genes when complexed with RELA. May also specifically suppress loss of contact inhibition elicited by activated oncogenes such as MYC. Represses hypoxia inducible factor's (HIF) activity by interacting with HIF prolyl hydroxylase 2 (EGLN1).
Histone acetyltransferase KAT7 (KAT7, UniProt O95251), EC 2.3.1.48. Component of the HBO1 complex which has a histone H4-specific acetyltransferase activity, a reduced activity toward histone H3 and is responsible for the bulk of histone H4 acetylation in vivo. Through chromatin acetylation it may regulate DNA replication and act as a coactivator of TP53-dependent transcription. Specifically represses AR-mediated transcription.
Protein Jade-3 (JADE3, UniProt Q92613). Component of the HBO1 complex which has a histone H4-specific acetyltransferase activity, a reduced activity toward histone H3 and is responsible for the bulk of histone H4 acetylation in vivo.

Enzyme or complex: ING4 complex (ING4, MYST2, C1orf149, PHF16)